MNXR171269: 2,4-diacetylphloroglucinol acetylhydrolase

Reaction: 2,4-diacetylphloroglucinol (MNXM150373) + H2O (WATER) = acetate (MNXM26) + 2-acetylphloroglucinol (MNXM34163)
Mass and charge balanced.
Compounds:
- 2,4-diacetylphloroglucinol (MNXM150373; chebi:140662), C10H9O5, charge -1, SMILES CC(=O)C1=C([O-])C=C(O)C(C(C)=O)=C1O
- H2O (WATER; mnx:WATER), H2O, charge 0, SMILES [H]O[H]
- acetate (MNXM26; chebi:30089), C2H3O2, charge -1, SMILES CC(=O)[O-]
- 2-acetylphloroglucinol (MNXM34163; chebi:64344), C8H8O4, charge 0, SMILES CC(=O)C1=C(O)C=C(O)C=C1O
EC numbers: 3.7.1.24 (2,4-diacetylphloroglucinol hydrolase); 3.7.1.n

The same reaction in each source database:
- KEGG R12392 (2,4-diacetylphloroglucinol acetylhydrolase): 2,4-Diacetylphloroglucinol + H2O <=> 2-Acetylphloroglucinol + Acetate
- MetaCyc RXN-19598: 2,4-diacetylphloroglucinol + H2O => 2-acetylphloroglucinol + acetate + H+
- Rhea 59184: 2,4-diacetylphloroglucinol + H2O = 2-acetylphloroglucinol + acetate
- ModelSEED rxn42251: H2O + 2,4-diacetylphloroglucinol = Acetate + H+ + 2',4',6'-trihydroxyacetophenone
